hemeO (cpd11313) in ModelSEED biochemistry

formula C49H56FeN4O5, charge -2, mass 836.0; SMILES C=CC1=C(C)C2=NC1=Cc1c(C)c(CCC(=O)[O-])c3[n]1[Fe][n]1c(c(C)c(C(O)CC/C=C(\C)CC/C=C(\C)CCC=C(C)C)c1=C2)=CC1=NC(=C3)C(CCC(=O)[O-])=C1C; InChIKey NDGWOAYSTQOGFI-KVGORYHISA-L

Synonyms: Heme O; heme o

KEGG C15672; MetaCyc HEME_O; BiGG hemeO

Formed in:
- H2O + Heme + Farnesyldiphosphate <=> PPi + hemeO (rxn05120, EC 2.5.1.-)
- hemeO [outside] <=> hemeO [inside] (rxn39016)
- H+ [outside] + hemeO [outside] <=> H+ [inside] + hemeO [inside] (rxn39018)
Consumed in:
- hemeO <=> hemeA (rxn05121)
- O2 + hemeO <=> H2O + hemeA (rxn10048)
- H2O + hemeO <=> 4 H+ + hemeA (rxn12825)
- NADH + O2 + hemeO => H2O + NAD + H+ + hemeA (rxn13311)
- hemeO => Heme (rxn31334, EC 2.5.1.-)